iE2348C_1286: Arginine and Proline Metabolism
Organism: Escherichia coli O127:H6 str. E2348/69
41 reactions and 39 genes.

reaction | equation | compartment | EC | gene rule | PMID
ACODA: Acetylornithine deacetylase | N2-Acetyl-L-ornithine + H2O → Acetate + Ornithine | cytosol | 3.5.1.16, 3.5.1.14 | E2348C_RS22930 | -
OCBT: Ornithine carbamoyltransferase | Carbamoyl phosphate + Ornithine ⇌ L-Citrulline + H+ + Phosphate | cytosol | 2.1.3.3 | E2348C_RS24645 | -
ARGSS: Argininosuccinate synthase | L-Aspartate + ATP + L-Citrulline → AMP + N(omega)-(L-Arginino)succinate + H+ + Diphosphate | cytosol | 6.3.4.5 | E2348C_RS18525 | -
ARGSL: Argininosuccinate lyase | N(omega)-(L-Arginino)succinate ⇌ L-Arginine + Fumarate | cytosol | 4.3.2.1 | E2348C_RS22945 | -
AST: Arginine succinyltransferase | L-Arginine + Succinyl-CoA → CoA + H+ + N2-Succinyl-L-arginine | cytosol | 2.3.1.109 | E2348C_RS10015 | -
SADH: Succinylarginine dihydrolase | 2 H2O + 2 H+ + N2-Succinyl-L-arginine → CO2 + 2 Ammonium + N2-Succinyl-L-ornithine | cytosol | 3.5.3.23 | E2348C_RS10005 | -
SOTA: Succinylornithine transaminase | 2-Oxoglutarate + N2-Succinyl-L-ornithine → L-Glutamate + N2-Succinyl-L-glutamate 5-semialdehyde | cytosol | 2.6.1.81 | E2348C_RS10020 | -
ACGS: N-acetylglutamate synthase | Acetyl-CoA + L-Glutamate → N-Acetyl-L-glutamate + CoA + H+ | cytosol | 2.3.1.1 | E2348C_RS16565 | -
ACGK: Acetylglutamate kinase | N-Acetyl-L-glutamate + ATP → N-Acetyl-L-glutamyl 5-phosphate + ADP | cytosol | 2.7.2.8 | E2348C_RS22940 | -
AGPR: N-acetyl-g-glutamyl-phosphate reductase | N-Acetyl-L-glutamate 5-semialdehyde + NADP+ + Phosphate ⇌ N-Acetyl-L-glutamyl 5-phosphate + H+ + NADPH | cytosol | 1.2.1.38 | E2348C_RS22935 | -
ACOTA: Acetylornithine transaminase | N2-Acetyl-L-ornithine + 2-Oxoglutarate ⇌ N-Acetyl-L-glutamate 5-semialdehyde + L-Glutamate | cytosol | 2.6.1.11 | E2348C_RS10020 or E2348C_RS19380 | -
NACODA: N-acetylornithine deacetylase | N-Acetyl-L-glutamate 5-semialdehyde + H2O → Acetate + L-Glutamate 5-semialdehyde | cytosol | - | E2348C_RS22930 | -
G5SADs: L-glutamate 5-semialdehyde dehydratase (spontaneous) | L-Glutamate 5-semialdehyde → 1-Pyrroline-5-carboxylate + H2O + H+ | cytosol | - | none (spontaneous) | -
P5CD: 1-pyrroline-5-carboxylate dehydrogenase | 1-Pyrroline-5-carboxylate + 2 H2O + NAD+ → L-Glutamate + H+ + NADH | cytosol | 1.5.1.12, 1.2.1.88 | putA [E2348C_RS05640] | -
GLU5K: Glutamate 5-kinase | ATP + L-Glutamate → ADP + L-Glutamate 5-phosphate | cytosol | 2.7.2.11 | E2348C_RS01245 | -
G5SD: Glutamate-5-semialdehyde dehydrogenase | L-Glutamate 5-phosphate + H+ + NADPH → L-Glutamate 5-semialdehyde + NADP+ + Phosphate | cytosol | 1.2.1.41 | E2348C_RS01250 | -
UNK3: 2-keto-4-methylthiobutyrate transamination | 2-keto-4-methylthiobutyrate + L-Glutamate → 2-Oxoglutarate + L-Methionine | cytosol | 2.6.1.57, 2.6.1.5 | E2348C_RS23525 | -
ABTA: 4-aminobutyrate transaminase | 4-Aminobutanoate + 2-Oxoglutarate → L-Glutamate + Succinic semialdehyde | cytosol | 2.6.1.19 | E2348C_RS15675 | -
GHBDHx: Gamma-hydroxybutyrate dehydrogenase (NADH) | H+ + NADH + Succinic semialdehyde ⇌ Gamma-hydroxybutyrate + NAD+ | cytosol | 1.1.1.61 | E2348C_RS22460 | -
SSALx: Succinate-semialdehyde dehydrogenase (NAD) | H2O + NAD+ + Succinic semialdehyde → 2 H+ + NADH + Succinate | cytosol | 1.2.1.16, 1.2.1.24 | E2348C_RS08825 | -
SSALy: Succinate-semialdehyde dehydrogenase (NADP) | H2O + NADP+ + Succinic semialdehyde → 2 H+ + NADPH + Succinate | cytosol | 1.2.1.79, 1.2.1.16 | E2348C_RS15670 or E2348C_RS08825 | -
PTRCTA: Putrescine Transaminase | 2-Oxoglutarate + Putrescine → 4-Aminobutanal + L-Glutamate | cytosol | 2.6.1.29, 2.6.1.82 | E2348C_RS18070 | -
ABUTD: Aminobutyraldehyde dehydrogenase | 4-Aminobutanal + H2O + NAD+ → 4-Aminobutanoate + 2 H+ + NADH | cytosol | 1.2.1.19, 1.2.1.3, 1.2.1.- | E2348C_RS08450 | -
P5CR: Pyrroline-5-carboxylate reductase | 1-Pyrroline-5-carboxylate + 2 H+ + NADPH → NADP+ + L-Proline | cytosol | 1.5.1.2 | E2348C_RS01695 | -
PROD2: Proline dehydrogenase | FAD + L-Proline → 1-Pyrroline-5-carboxylate + FADH2 + H+ | cytosol | 1.5.-.-, 1.5.99.8 | putA [E2348C_RS05640] | -
SGSAD: Succinylglutamic semialdehyde dehydrogenase | H2O + NAD+ + N2-Succinyl-L-glutamate 5-semialdehyde → 2 H+ + NADH + N2-Succinyl-L-glutamate | cytosol | 1.2.1.71 | E2348C_RS10010 | -
SGDS: Succinylglutamate desuccinylase | H2O + N2-Succinyl-L-glutamate → L-Glutamate + Succinate | cytosol | 3.5.1.96 | E2348C_RS10000 | -
ARGDC: Arginine decarboxylase | L-Arginine + H+ → Agmatine + CO2 | cytosol | 4.1.1.19 | E2348C_RS23915 | -
AGMT: Agmatinase | Agmatine + H2O → Putrescine + Urea | cytosol | 3.5.3.11 | E2348C_RS17100 | -
SPMS: Spermidine synthase | S-Adenosylmethioninamine + Putrescine → 5-Methylthioadenosine + H+ + Spermidine | cytosol | 2.5.1.16 | E2348C_RS00640 | -
MTAN: Methylthioadenosine nucleosidase | 5-Methylthioadenosine + H2O → 5-Methylthio-D-ribose + Adenine | cytosol | 3.2.2.9, 3.2.2.16 | E2348C_RS00855 | -
GSPMDS: Glutathionylspermidine synthetase | ATP + Reduced glutathione + Spermidine → ADP + Glutathionylspermidine + H+ + Phosphate | cytosol | 6.3.1.8, 6.3.1.9 | E2348C_RS17575 | -
GSPMDA: Glutathionylspermidine amidase | Glutathionylspermidine + H2O → Reduced glutathione + Spermidine | cytosol | 3.5.1.-, 3.5.1.78 | E2348C_RS17575 | -
SPMDAT2: Spermidine acetyltransferase (N8) | Acetyl-CoA + Spermidine → CoA + H+ + N8-Acetylspermidine | cytosol | 2.6.1.29, 2.3.1.57 | E2348C_RS08935 | -
SPMDAT1: Spermidine acetyltransferase | Acetyl-CoA + Spermidine → N1-Acetylspermidine + CoA + H+ | cytosol | 2.3.1.57 | E2348C_RS08935 | -
ORNDC: Ornithine Decarboxylase | H+ + Ornithine → CO2 + Putrescine | cytosol | 4.1.1.17 | E2348C_RS17250 | -
ADMDC: Adenosylmethionine decarboxylase | S-Adenosyl-L-methionine + H+ → S-Adenosylmethioninamine + CO2 | cytosol | 4.1.1.50 | E2348C_RS00635 | -
APCS: Aminopropylcadaverine synthase | 1,5-Diaminopentane + S-Adenosylmethioninamine → 5-Methylthioadenosine + H+ + N-3-aminopropyl-1,5-diaminopentane | cytosol | 2.5.1.16 | E2348C_RS00640 | -
AMPTASEPG: Aminopeptidase (pro-gly) | H2O + L-Prolinylglycine → Glycine + L-Proline | cytosol | - | E2348C_RS24675 or E2348C_RS01220 or E2348C_RS15035 or E2348C_RS04915 | -
ARGDCpp: Arginine decarboxylase | L-Arginine + H+ → Agmatine + CO2 | periplasm | 4.1.1.19 | E2348C_RS17110 | -
CBPS: Carbamoyl-phosphate synthase (glutamine-hydrolysing) | 2 ATP + L-Glutamine + H2O + Bicarbonate → 2 ADP + Carbamoyl phosphate + L-Glutamate + 2 H+ + Phosphate | cytosol | 6.3.5.5 | E2348C_RS00170 and E2348C_RS00175 | -